TXNRD1: innate immunity interactions
Curated in InnateDB. Organism: Homo sapiens.

- ISG15 interacts with TXNRD1 (physical association). affinity chromatography technology, PMID 16009940; unspecified method, epithelial cell, cervical cancer cell line, PMID 16009940
- ISG15 physically interacts with TXNRD1 (physical interaction). coimmunoprecipitation, epithelial cell, cervical cancer cell line, PMID 16009940